SynGO synapse annotation of Clptm1
Organism: Rattus norvegicus
Type: Gene Ontology causal activity model
Rationale: Fig.4: "Overexpression of Clptm1 Scales Down Inhibitory Synaptic Strength" - "To directly assess whether overexpression of Clptm1 reduces synaptic GABAARs, we immunostained for surface GABAAR γ2 and for vesicular GABA transporter (VGAT), an inhibitory presynaptic marker. Consistent with the reduction in amplitude, but not frequency, of mIPSCs (Figure 4C), overexpression of Clptm1 reduced the intensity but not the number of postsynaptic surface clusters of GABAAR γ2 (Figure 4D). Overexpression of Clptm1 did not alter the intensity or number of postsynaptic clusters of gephyrin or neuroligin-2 (Figures 4E and 4F), indicating a specific effect on GABAARs." Fig.5: "Knockdown of Clptm1 Scales Up Inhibitory Synaptic Strength" - " The increase in mIPSC amplitude by Clptm1 knockdown was restored back to control level by co-expression of an RNAi-resistant Clptm1* (Figure 5A)," - " Consistent with the effect on mIPSC amplitude, knockdown of Clptm1 resulted in an increase in the intensity of surface synaptic GABAAR γ2 clusters (Figure 5C). " Fig.6: "Clptm1 Modulates Inhibitory Synaptic Transmission In Vivo" Note: Clptm1 is identified as a GABAR accessory protein that regulates the surface expression of these receptors.. Experimental description: - Overexpressed Clptm1 is of mouse species: "Cat#MMM1013-649600; GenBank: BC022172.1" - DIssociated neurons: "Rat: embryonic day 18 hippocampal primary neuron culture"
Gene products: Clptm1

Annotated activities:
1. activity of Clptm1 [PMID 29395912]
   part of: regulation of postsynaptic membrane neurotransmitter receptor levels (occurs in GABA-ergic synapse (part of hippocampal formation)) [PMID 29395912]